Pathway figure: Top ranking gene network by P‐value from the gene list uploaded from the NRI versus Control analysis
Paper: Highly polygenic architecture of antidepressant treatment response: Comparative analysis of SSRI and NRI treatment in an animal model of depression. Karim Malki, et al. Am J Med Genet B Neuropsychiatr Genet. 2017 Apr;174(3):235-250. PMC5434854, F1
Possible Homo sapiens genes, matched automatically to the figure's text: CREB3, ATF1, DEDD, CREB1, TAF1, CDK8, ID4, CAT, RPS3

Caption: Top ranking gene network by P‐value from the gene list uploaded from the NRI versus Control analysis. Uploaded reference molecules are identified with a red circle. The pathway is centered on the CREB1 gene hub with several seed genes including the ATF/Creb, Casp6, Slc38a2, and Acta1 genes, interacting directly with it and several others one interaction away. Creb has been systematically found to be activated by AD treatment and is a key mechanism involved in hippocampal neurogenesis and inflammation. A second gene hub based on the uploaded Hdac3 gene was also uncovered. Hdac3 inhibitors have been shown to have antidepressant effects in animal models. [Color figure can be viewed at wileyonlinelibrary.com].
